MNXR170902: reaction in the MetaNetX namespace

Reaction: GMP + H(+) + glycolate = N(2)-(1-hydroxy-2-oxoethyl)-GMP + H2O
Mass and charge balanced.

The same reaction in each source database:
- Rhea 57304: N(2)-(1-hydroxy-2-oxoethyl)-GMP + H2O = glycolate + GMP + H(+)
